Schematic illustration of the flavonoid biosynthetic pathway, with the main flavonoids in representative horticultural species
Looking at Flavonoid Biodiversity in Horticultural Crops: A Colored Mine with Nutritional Benefits. Aurelia Scarano, et al. Plants (Basel). 2018 Dec;7(4):98. PMC6313872, F1

Schematic illustration of the flavonoid biosynthetic pathway, with the main flavonoids in representative horticultural species. Amounts of flavonoids (from USDA database; https://www.ars.usda.gov/nutrientdata []) are indicated as a red heatmap ranging from the species with lower to those with higher content. PAL, Phenylalanine ammonia lyase; C4H, cinnamic acid 4-hydroxylase; 4CL, 4-coumarate:coenzyme A ligase; CHS, chalcone synthase; CHI, chalcone isomerase; IFS, isoflavone synthase; FNS, flavone synthase; F3H, flavanone-3-hydroxylase; F3’H, flavanone-3’-hydroxylase; F3’5’H, flavanone-3’5’-hydroxylase; FLS, flavonol synthase; DFR, dihydroflavonol reductase; ANS, anthocyanidin synthase; OMT1, O-methyltransferase 1; GTs, glycosyltransferases; PATs, phenylacyl-transferases.
